Pathway figure: BioPKS pipeline combinatorially designs novel, chimeric PKSs from existing PKSs to produce intermediates structurally similar to the target molecule
Paper: Merging the computational design of chimeric type I polyketide synthases with enzymatic pathways for chemical biosynthesis. Yash Chainani, et al. Nat Commun. 2025;16(NA). PMC12216248, F2

Caption: When a target molecule is input, BioPKS pipeline first calls upon RetroTide to suggest chimeric PKS designs by combinatorially mixing domains from existing PKSs, such as rapamycin synthase or 6-deoxyerythronolide B synthase (DEBS). Here, each color represents a domain from a distinct known PKS. RetroTide’s PKS designs are output in descending order of chemical similarity as measured between the corresponding PKS product and the target chemical. If the target can be synthesized solely with PKSs, BioPKS pipeline stops, and users can search the ClusterCAD 2.0 database for closely matched PKSs. If the target cannot be synthesized by PKSs, then BioPKS pipeline calls upon DORAnet to modify the top-ranked PKS product with monofunctional enzymes, whose activities are digitally encoded as reaction rules. The post-PKS pathways generated can then be ranked with thermodynamics and/or pathway feasibility analyses. If the top-ranked PKS product does not lead to the final target through post-PKS modifications, then alternate PKS designs are considered
